Pathway: tricarboxylic acid cycle
Organism: Campylobacter jejuni subsp. jejuni serotype O:6 (strain 81116 / NCTC 11828)

Class: Carbohydrate metabolism

Sub-pathway: succinate from succinyl-CoA (ligase route)
Step 1 of 1: Succinate--CoA ligase [ADP-forming] subunit beta, gene sucC (C8J_0494), UniProt A8FKV6, EC 6.2.1.5
  succinyl-CoA + ADP + phosphate => succinate + ATP + CoA [RHEA:17661]
  succinyl-CoA + GDP + phosphate => GTP + succinate + CoA [RHEA:22120]
  Cofactors: Mg(2+)
  Evidence for the pathway: by sequence model
